Relations of Homo sapiens SPATA31F2P in Comparative Toxicogenomics Database, through Pathway Commons

SPATA31F2P is affected by Arsenic [PMID 25304211]; benzo[a]pyrene [PMID 27901495]; valproic acid [PMID 29154799].